Organism: Homo sapiens
Source: DisGeNet, disease

Members (2):
1. CSF3, OCLN

Category: Hepatic Veno-Occlusive Disease